MiR-101 network regulates EMT
Key nodes of a microRNA network associated with the integrated mesenchymal subtype of high-grade serous ovarian cancer. Yan Sun, et al. Chin J Cancer. 2015 Jan;34(1):28-40. PMC4302087, F3

miR-101 directly targets ZEB1/ZEB2, EZH2,, and Wnt/β-catenin. miR-101 down-regulates ZEB1/ZEB2 and EZH2, which increases E-cadherin expression and subsequently promotes EMT. miR-101 down-regulates the Wnt/β-catenin pathway, which promotes cell motility and invasiveness. Thus, miR-101 suppresses EMT through targeting these signal pathways. EMT, epithelial-to-mesenchymal transition; ZEB1, zinc finger E-box binding homeobox 1; ZEB2, zinc finger E-box binding homeobox 2; EZH2, enhancer of zeste homolog 2.

Candidate Homo sapiens genes, from OCR of the figure and alias matching: CTNNB1, ZEB2, ZEB1, EZH2, CDH1
Candidate Mus musculus genes, from OCR of the figure and alias matching: Ctnnb1, Zeb2, Zeb1, Ezh2, Cdh1
